Organism: Aeromonas hydrophila subsp. hydrophila ATCC 7966
Source: RegPrecise 3
Regulator type: Transcription factor
Size: 7 genes in 2 operons
Method: comparative genomics reconstruction; positions are relative to the first gene's start codon

Regulated operons:
- phnS-AHA_3984-phnU-phnV-phnT-COG0560. Sites: TTGCTGGAGTAGTCCAGCTT at -294 (score 5.9); TAACTGACCTAGTCCAGAGG at -152 (score 5.6). Genes: phnS (AHA_3983): 2-aminoethylphosphonate ABC transporter, periplasmic binding component (TC 3.A.1.9.1); AHA_3984: type I phosphodiesterase; phnU (AHA_3985): 2-aminoethylphosphonate ABC transporter, permease protein I (TC 3.A.1.9.1); phnV (AHA_3986): 2-aminoethylphosphonate ABC transporter, permease protein II (TC 3.A.1.9.1); phnT (AHA_3987): 2-aminoethylphosphonate ABC transporter, ATP-binding protein (TC 3.A.1.9.1); COG0560 (AHA_3988): Phosphoserine phosphatase (EC 3.1.3.3).
- AHA_3982. Sites: CCTCTGGACTAGGTCAGTTA at -218 (score 5.6); AAGCTGGACTACTCCAGCAA at -76 (score 5.9). Genes: AHA_3982: 2-aminoethylphosphonate uptake and metabolism regulator, GntR family.

Regulon: PhnR1 regulon
Biological process: 2-aminoethylphosphonate utilization
Effector: 2-aminoethylphosphonate
Regulator family: GntR/Others
Regulator locus tag: AHA_3982
Regulog: PhnR1 - Psychromonadaceae/Aeromonadales
